Enzyme: 1,8-cineole 2-endo-monooxygenase
EC 1.14.14.133
Class: Oxidoreductases > Acting on paired donors, with incorporation or reduction of molecular oxygen > With reduced flavin or flavoprotein as one donor, and incorporation of one atom of oxygen into the other donor
Systematic name: 1,8-cineole,[reduced flavodoxin]:oxygen oxidoreductase (2-endo-hydroxylating)
Also called: P450cin; CYP176A; CYP176A1

## Reaction
  1,8-cineole + [reduced flavodoxin] + O2 = 2-endo-hydroxy-1,8-cineole + [oxidized flavodoxin] + H2O

## Reactions in KEGG
  1,8-Cineole + Reduced flavodoxin + Oxygen <=> 6-endo-Hydroxycineole + Oxidized flavodoxin + H2O (R08784)

## Substrates
  1,8-cineole; reduced flavodoxin; O2

## Products
  2-endo-hydroxy-1,8-cineole; oxidized flavodoxin; H2O

## Pathways
  Monoterpenoid biosynthesis (map00902)
  Biosynthesis of secondary metabolites (map01110)

## Comment
  A cytochrome P-450 (heme-thiolate) protein that uses a flavodoxin-like redox partner to reduce the heme iron. Isolated from the bacterium Citrobacter braakii, which can use 1,8-cineole as the sole source of carbon.

## Orthologs
  1,8-cineole 2-endo-monooxygenase (P450cin, CYP176A1, K21120)

## History
  EC 1.14.14.133 created 2012 as EC 1.14.13.156, transferred 2018 to EC 1.14.14.133

## References
  Hawkes DB et al. Cytochrome P450(cin) (CYP176A), isolation, expression, and characterization. J Biol Chem 277:27725-32 (2002) PMID:12016226
  Meharenna YT et al. Crystal structure of P450cin in a complex with its substrate, 1,8-cineole, a close structural homologue to D-camphor, the substrate for P450cam. Biochemistry 43:9487-94 (2004) PMID:15260491
  Kimmich N et al. Electron transfer between cytochrome P450cin and its FMN-containing redox partner, cindoxin. J Biol Chem 282:27006-11 (2007) PMID:17606612
  Meharenna YT et al. The critical role of substrate-protein hydrogen bonding in the control of regioselective hydroxylation in p450cin. J Biol Chem 283:10804-12 (2008) PMID:18270198
